Relations of Homo sapiens APOE in Comparative Toxicogenomics Database, through Pathway Commons
Gene-to-gene relations here were derived automatically, often by joining two papers through a shared chemical. They need not mean that one gene acts on the other.

APOE catalyses a step that precedes the step catalysed by CYP4F2 [PMID 16847429, 19741565]; SCARB1 [PMID 16030523, 17289397, 17533223, 21291703]; UBIAD1 [PMID 15952022, 16847429, 20953171].
APOE changes the state of APOA1 [PMID 16030523, 17289397]; BID [PMID 16030523, 17289397, 20972769]; MAPK10 [PMID 17395708]; MAPK9 [PMID 17395708].
APOE controls expression of ACHE; AVP [PMID 31472362]; AVPR1A [PMID 31472362]; CARTPT [PMID 31472362]; CHRM2; ESR1 [PMID 31472362]; NPY [PMID 31472362]; POMC [PMID 31472362]; PON2 [PMID 29729306]; SLC12A5 [PMID 36796608].
APOE controls production of 11-dehydro-thromboxane B2 [PMID 20530721]; vitamin K [PMID 15952022].
APOE has its expression controlled by AGT; APOA1; NOG [PMID 27188386].
APOE has its state changed by ABCC1 [PMID 12018890, 23052202, 26598702]; ABCG2 [PMID 23896426, 37660740]; AGL [PMID 24700805, 24802182]; AHR [PMID 8738555, 24802182]; APOA1; AQP9 [PMID 15336539, 16968895, 19100828, 23563754, 25953102, 26598702]; ATOX1 [PMID 23896426, 32278528]; ATP7A [PMID 11350187, 14985339, 15467011, 15923132, 21336677, 23345593 and 5 more]; ATP7B [PMID 16549536, 23896426, 24368744, 24522273, 32278528]; CA1 [PMID 23720494, 23896426]; CLDN3 [PMID 23053666, 23896426]; CLDN4 [PMID 23053666, 23896426]; CSF3 [PMID 22940758, 26598702]; CYP2C19 [PMID 17580963, 30500380]; CYP3A4 [PMID 17580963, 30500380]; DEK [PMID 24802182, 28558019]; EGF [PMID 1502195, 23896426]; ESR1 [PMID 23896426, 24802182, 31520823, 31689473]; FAM66C [PMID 24802182, 34418280]; FGF21 [PMID 15902306, 24802182]; G3BP1 [PMID 24802182, 35945655]; GCLC [PMID 23896426]; HNF1B [PMID 24802182, 32623698]; HSPA1B [PMID 16513158, 23896426]; IFNA1 [PMID 16005709, 23896426].
APOE has its state changed by IFNA13 [PMID 16005709, 23896426]; IFNG [PMID 19306086, 23896426]; IGF1 [PMID 24802182, 29330302]; IL1A [PMID 1502195, 9278552, 23896426]; IL1B [PMID 1502195, 23896426]; IL6 [PMID 16513158, 20471814, 21333594, 23896426]; INS [PMID 3511099, 7956951, 8725009, 8895337, 9589670, 11162573 and 20 more]; KCND2 [PMID 24802182, 34418280]; LEP [PMID 10965932, 23896426]; LPL [PMID 1279089, 3942763, 5057882, 8728311, 8732771, 9151776 and 4 more]; MCOLN1 [PMID 20864526, 23896426]; MIR182 [PMID 22045813, 23896426]; MIR183 [PMID 22045813, 23896426]; MIR23B [PMID 24802182, 34418280]; MIR96 [PMID 22045813, 23896426]; MPO [PMID 17580963, 26262998]; MT1A [PMID 22995156, 23896426]; MT2A [PMID 20303360, 21328412, 23896426]; MTHFR [PMID 23896426, 24583748]; NAT2 [PMID 24802182]; NBDY [PMID 23720494, 23896426]; NGB [PMID 19154338, 23896426]; NR0B2 [PMID 22062806, 24802182]; NR1I2 [PMID 24204015, 24802182, 26616219]; NUPR1 [PMID 16822955, 24802182].
APOE has its state changed by PKM [PMID 22574221, 24802182]; PON2 [PMID 16185677, 24802182]; PPARA [PMID 20404010, 24802182]; PPARG [PMID 24802182, 32623698]; PPCDC [PMID 23720494, 23896426]; PSEN1 [PMID 21239495, 23896426]; RBP4 [PMID 24802182, 31228551]; RETN [PMID 14671216, 24802182]; RNASEL [PMID 24651439, 24802182]; SCO1 [PMID 21563821, 23896426]; SCO2 [PMID 21563821, 23345593, 23896426]; SELENBP1 [PMID 23720494, 23896426]; SGK2 [PMID 24204015, 24802182]; SLC11A2 [PMID 12388109, 19306086, 22562489, 23896426, 28904291]; SLC2A1 [PMID 17064664, 21265952, 23615963, 24802182, 26598702]; SLC30A1 [PMID 18615482, 23896426]; SLC30A2 [PMID 17065149, 17126599, 17349999, 19494234, 19496757, 23896426]; SLC30A3 [PMID 17349999, 23896426]; SLC30A5 [PMID 17234632, 23896426]; SLC30A8 [PMID 16984975, 23896426]; SLC31A1 [PMID 23896426, 25594011, 32278528]; SLC31A2 [PMID 23896426, 24522273]; SLC39A1 [PMID 11301334, 12888280, 14525987, 15322118, 17126599, 23896426 and 1 more]; SLC39A14 [PMID 23896426, 28904291]; SLC39A4 [PMID 12801924, 14709598, 15322118, 17126599, 17202136, 23896426].
APOE has its state changed by SLC39A6 [PMID 12839489, 17126599, 18272141, 23896426]; SLC39A8 [PMID 18390834, 22345571, 23896426, 26102734, 34822840]; SLC47A1 [PMID 23896426, 27871888]; SLC47A2 [PMID 23896426, 27871888]; SLC5A1 [PMID 23927891, 24802182]; SLC8A1 [PMID 10329968, 23896426]; SMIM1 [PMID 23720494, 23896426]; SMOX [PMID 17580963, 23707493]; TNF [PMID 7532385, 7956951, 16513158, 19306086, 20943792, 22345571 and 2 more]; TRPM7 [PMID 23896426, 30770447, 32080757]; TRPV5 [PMID 23896426, 23968883]; TRPV6 [PMID 21146870, 23896426, 23968883]; YWHAZ [PMID 24802182, 35945655].
APOE is affected by 17beta-estradiol [PMID 25210133, 31614463]; 2,2',5,5'-tetrachlorobiphenyl [PMID 21703328]; 2,3,7,8-tetrachlorodibenzodioxine [PMID 16267337, 20106945, 21041162, 21632981]; 2-methyl-6-(phenylethynyl)pyridine [PMID 31981724]; 3,3',4,4',5-pentachlorobiphenyl [PMID 23196670, 35618242]; 3-Nitrobenzanthrone [PMID 34036453]; 4,4'-sulfonyldiphenol [PMID 27685785, 34186270]; 4-hydroxy-TEMPO [PMID 20530721]; Arsenic Trioxide [PMID 22521957, 26598702]; Bisphenol B [PMID 34186270]; Copper; DDT [PMID 35946953]; GW 3965 [PMID 17449538, 27598782]; GW 4064 [PMID 30611723]; GW 7647 [PMID 30611723]; Ganoderic acid A [PMID 29852127]; Glucose [PMID 24802182]; Licochalcone B [PMID 33647349]; N-Acetyl-S-(1,2-dichlorovinyl)-cysteine [PMID 16844155]; N-[2-(4-bromocinnamylamino)ethyl]isoquinoline-5-sulfonamide [PMID 22056562]; N-methyl-4-phenylpyridinium [PMID 12710931]; N-tosyl-L-phenylalanyl chloromethyl ketone [PMID 22056562]; Phosphorus [PMID 17715259]; Resveratrol [PMID 19371625, 22610192, 24802182]; Rosiglitazone [PMID 16386711].
APOE is affected by Selenium [PMID 19244175]; Tungsten carbide [PMID 18078969]; Zinc deficiency; acetylsalicylic acid [PMID 20530721]; acrolein [PMID 17580963]; aflatoxin B1 [PMID 19770486, 20106945, 27153756]; all-trans-retinoic acid [PMID 16505366, 23724009, 34742744]; antilipemic drug [PMID 19603250]; aristolochic acid A [PMID 33212167]; aspartame [PMID 31655124]; atorvastatin [PMID 16386711, 19603250]; benzo[a]pyrene [PMID 19770486, 27901495, 32234424, 33278487]; bezafibrate [PMID 8017468, 19603250]; bisphenol A [PMID 25181051, 27685785, 28159858, 30903817, 33376534, 34186270 and 2 more]; bisphenol F [PMID 34186270]; cadmium atom; caffeine [PMID 35688186]; cerium trichloride [PMID 28954213]; cetrorelix [PMID 18160741]; chloropicrin [PMID 26352163]; chlorpyrifos [PMID 30278244]; cisplatin [PMID 24865317, 27392435]; cobalt atom [PMID 18078969]; cyclosporin A [PMID 20106945, 25562108, 27989131, 32253466]; desogestrel [PMID 18160741].
APOE is affected by dexamethasone [PMID 21041162, 25047013]; diethylstilbestrol [PMID 15766595, 21041162, 37077353]; dipyridamole [PMID 19603250]; dorsomorphin [PMID 27188386]; enalapril [PMID 19603250]; entinostat [PMID 26272509, 27188386]; fluoride salt [PMID 25556215]; fluvastatin [PMID 8017468]; folic acid [PMID 21867686]; iron dichloride [PMID 35984750]; ivermectin [PMID 32959892]; lansoprazole [PMID 20060385]; lead(0) [PMID 20681587]; methylmercury chloride [PMID 23179753]; monosodium L-glutamate [PMID 31981724]; nickel atom [PMID 24768652, 25583101]; nickel sulfate [PMID 16780908]; obeticholic acid [PMID 27939613]; oleic acid [PMID 30611723]; palbociclib [PMID 28620137]; paracetamol [PMID 29067470]; paricalcitol [PMID 17715259]; pentanal [PMID 26079696]; perfluorooctane-1-sulfonic acid [PMID 32253466]; perfluorooctanoic acid [PMID 21984479, 22609092, 32253466].
APOE is affected by polychlorobiphenyl [PMID 21334430]; polyphenol [PMID 16046716]; propanal [PMID 26079696]; quercetin [PMID 16455785, 21632981]; sarin [PMID 19522546]; simvastatin [PMID 8289597, 8461338, 18270459, 19461118, 25055962]; sodium arsenite [PMID 19822182, 28229933, 28589171, 29301061, 37682722]; sunitinib [PMID 31533062]; tert-butyl hydroperoxide [PMID 15336504, 19720132]; testosterone enanthate [PMID 18160741]; troglitazone [PMID 19140230]; valproic acid [PMID 23179753, 25979313, 29154799, 29501571, 33150595]; valsartan [PMID 17785354, 19603250]; zearalenone [PMID 19371625].